A human disease entry

## Genes
(ATRST1) GJA5 (gap junction protein alpha 5)
(ATRST2) NPPA (natriuretic peptide A)

## Pathways
Vascular smooth muscle contraction (hsa04270)
Renin secretion (hsa04924)
Aldosterone synthesis and secretion (hsa04925)

## Networks
Hormone/cytokine signaling (nt06325)

The disease described above: Atrial standstill
KEGG disease H02674
Category: Cardiovascular disease

Atrial standstill (AS, ATRST) is a rare cardiac arrhythmia characterized by transient or persistent  absence of electrical and mechanical activity in the atria. On surface electrocardiogram, AS is distinguished by absence of the P wave, bradycardia, and junctional or ventricular escape rhythm.

## Subgroups
Atrial cardiomyopathy with heart block
Cardiomyopathy, familial, with conduction disturbance

## Classification
Human diseases in ICD-11 classification > 11 Diseases of the circulatory system > Cardiac arrhythmia > Supraventricular rhythm disturbance > BC80  Supraventricular bradyarrhythmia
Pathway-based classification of diseases > Endocrine system > nt06325  Hormone/cytokine signaling

## Cross-references
ICD-11: BC80.Y
MeSH: C563984
OMIM: 108770 615745

## References
Fazelifar AF et al. Familial atrial standstill in association with dilated cardiomyopathy. Pacing Clin Electrophysiol 28:1005-8 (2005) doi:10.1111/j.1540-8159.2005.00198.x
Sun Y et al. Novel germline GJA5/connexin40 mutations associated with lone atrial fibrillation impair gap junctional intercellular communication. Hum Mutat 34:603-9 (2013) PMID:23348765 [ATRST1]
Disertori M et al. Autosomal recessive atrial dilated cardiomyopathy with standstill evolution associated with mutation of Natriuretic Peptide Precursor A. Circ Cardiovasc Genet 6:27-36 (2013) PMID:23275345 [ATRST2]
